Caspase 3 activation is essential for neuroprotection in preconditioning
Caspase 3 activation is essential for neuroprotection in preconditioning. BethAnn McLaughlin, et al. Proc Natl Acad Sci U S A. 2003 Jan 21;100(2):715-720. PMC141062, F7

Model of IP. Based on our observations that preconditioning elicits caspase cleavage and ROS generation, which are required for protection, and that this protection requires new protein synthesis, we propose the following pathway. We hypothesize that the initial energetic stress put on cells generates ROS and activation of mitochondrial KATP channels. These events likely contribute to limited cytochrome c redistribution and caspase 3 activation. Cleaved caspases are likely held in check by preexisting proteins such as HSC 70. When these proteins are depleted, we speculate that this depletion results in the activation of a positive-feedback cycle that leads to increased production of HSPs. This up-regulation is then able to block normally lethal exposure to excitotoxic insults.

Candidate Homo sapiens genes, from OCR of the figure and alias matching: CASP8, CASP12, CASP14, CASP7, CASP5, CASP6, CASP9, CASP2, CASP4, CASP1, CASP10, CASP3, HSPA8
